Cluster occupancy histogram showing the raw fraction of molecules occupying each cluster for the late assembly stages of the splicing cycle
Single Molecule Cluster Analysis Identifies Signature Dynamic Conformations along the Splicing Pathway. Mario R. Blanco, et al. Nat Methods. ;12(11):1077-1084. PMC4890712, F5

Cluster occupancy histogram showing the raw fraction of molecules occupying each cluster for the late assembly stages of the splicing cycle. Alternating gray and white backgrounds demarcate the clusters (bottom) comprising each of the 7 clades (top). Clusters of occupancy characteristic of a specified condition are highlighted in yellow.
